Reaction: L-dehydroascorbate + CO2 + succinate + verruculogen + H2O = 2-oxoglutarate + L-ascorbate + 2 O2 + fumitremorgin B
Mass and charge balanced.
Compounds:
- L-dehydroascorbate (MNXM1108063; chebi:58539), C6H5O6, charge -1, SMILES O=C1O[C-]([C@@H](O)CO)C(=O)C1=O
- CO2 (MNXM13; chebi:16526), CO2, charge 0, SMILES O=C=O
- succinate (MNXM25; chebi:30031), C4H4O4, charge -2, SMILES O=C([O-])CCC(=O)[O-]
- verruculogen (MNXM88821; chebi:72765), C27H33N3O7, charge 0, SMILES COC1=CC2=C(C=C1)C1=C3[C@H](CC(C)(C)OO[C@H](C=C(C)C)N23)N2C(=O)[C@@H]3CCCN3C(=O)[C@]2(O)[C@H]1O
- H2O (WATER; mnx:WATER), H2O, charge 0, SMILES [H]O[H]
- 2-oxoglutarate (MNXM1368744; chebi:16810), C5H4O5, charge -2, SMILES O=C([O-])CCC(=O)C(=O)[O-]
- L-ascorbate (MNXM727871; chebi:38290), C6H7O6, charge -1, SMILES O=C1O[C@H]([C@@H](O)CO)C([O-])=C1O
- O2 (MNXM735438; chebi:15379), O2, charge 0, SMILES O=O
- fumitremorgin B (MNXM737933; chebi:64531), C27H33N3O5, charge 0, SMILES COC1=CC=C2C(=C1)N(CC=C(C)C)C1=C2[C@H](O)[C@@]2(O)C(=O)N3CCC[C@H]3C(=O)N2[C@H]1C=C(C)C

The same reaction in each source database:
- MetaCyc: fumitremorgin B + 2-oxoglutarate + 2 dioxygen + L-ascorbate => verruculogen + succinate + CO2 + H2O + dehydroascorbate

Names: verruculogen synthase
EC numbers: 1.14.11.38 (verruculogen synthase)
Source identifiers: MetaCyc RXN-14407
MetaNetX MNXR191581
